MNXR170611: reaction in the MetaNetX namespace

Reaction: GDP (MNXM1103285) + 1,2-dihexadecanoyl-sn-glycero-3-phospho-(1D-myo-inositol-4,5-bisphosphate) (MNXM146751) + H(+) (MNXM1) = GTP (MNXM1103553) + 1,2-dihexadecanoyl-sn-glycero-3-phospho-(1D-myo-inositol-5-phosphate) (MNXM146752)
Mass and charge balanced.

The same reaction in each source database:
- Rhea 55964: 1,2-dihexadecanoyl-sn-glycero-3-phospho-(1D-myo-inositol-5-phosphate) + GTP = 1,2-dihexadecanoyl-sn-glycero-3-phospho-(1D-myo-inositol-4,5-bisphosphate) + GDP + H(+)
